Organism: Catenulispora acidiphila (strain DSM 44928 / JCM 14897 / NBRC 102108 / NRRL B-24433 / ID139908)

Member: Pup--protein ligase, gene pafA (Caci_2428), UniProt C7PVV4, EC 6.3.1.19
  ATP + [prokaryotic ubiquitin-like protein]-L-glutamate + [protein]-L-lysine = ADP + phosphate + N(6)-([prokaryotic ubiquitin-like protein]-gamma-L-glutamyl)-[protein]-L-lysine.
  Evidence for the pathway: by sequence model

Pathway: protein pupylation (protein modification) in Catenulispora acidiphila (strain DSM 44928 / JCM 14897 / NBRC 102108 / NRRL B-24433 / ID139908).
